3-Oxodecanoyl-[acp]
KEGG compound C05753
Also called: 3-Oxodecanoyl-[acyl-carrier protein]

Properties
  Formula: C10H17O2SR

Reactions
  (3R)-3-Hydroxydecanoyl-[acyl-carrier protein] + NADP+ <=> 3-Oxodecanoyl-[acp] + NADPH (R04534, EC 1.1.1.100, 2.3.1.85)
  Octanoyl-[acp] + Malonyl-[acyl-carrier protein] <=> 3-Oxodecanoyl-[acp] + CO2 + Acyl-carrier protein (R04960, EC 2.3.1.179, 2.3.1.41)
  Octanoyl-CoA + Malonyl-[acyl-carrier protein] <=> 3-Oxodecanoyl-[acp] + CoA + CO2 (R10172, EC 2.3.1.207)

Pathways
  Fatty acid biosynthesis (map00061)
  Metabolic pathways (map01100)
  Fatty acid metabolism (map01212)

Modules
  Fatty acid biosynthesis, elongation (M00083)

Classification
  Lipids > FA  Fatty acyls > FA07 Fatty esters > FA0706 Fatty acyl ACPs

Comment
  Generic compound in reaction hierarchy

Cross-references
  PubChem: 8048
  LIPIDMAPS: LMFA07060011
